Caption: Proposed aspinolide biosynthetic pathway. The scheme proposed by Fuchser and Zeeck () was updated using DNA sequence, gene function, and biochemical data reported in the current study. The proposed catalytic activity for the structural changes depicted are indicated at the right of each arrow. Names of aspinolide analogs are indicated in blue type
Paper: Identification of polyketide synthase genes required for aspinolide biosynthesis in Trichoderma arundinaceum. Rosa E. Cardoza, et al. Appl Microbiol Biotechnol. 2022;106(21):7153-7171. PMC9592644, F8
Pathway figure: Identification of polyketide synthase genes required for aspinolide biosynthesis in Trichoderma arundinaceum
